Pathway: 1-deoxy-D-xylulose 5-phosphate biosynthesis
Organism: Acinetobacter baumannii (strain AYE)

Class: Metabolic intermediate biosynthesis

Sub-pathway: 1-deoxy-D-xylulose 5-phosphate from D-glyceraldehyde 3-phosphate and pyruvate
Step 1 of 1: 1-deoxy-D-xylulose-5-phosphate synthase, gene dxs (ABAYE0381), UniProt B0V710, EC 2.2.1.7
  D-glyceraldehyde 3-phosphate + pyruvate + H(+) = 1-deoxy-D-xylulose 5-phosphate + CO2 [RHEA:12605]
  Cofactors: Mg(2+), thiamine diphosphate
  Evidence for the pathway: by sequence model
